Pathway figure: Pyroptosis: A new insight of non-small-cell lung cancer treatment
Paper: Pyroptosis: A new insight of non-small-cell lung cancer treatment. Xi Chen, et al. Front Oncol. 2022;12:1013544. PMC9746897, F2
Automatic matches of the figure's words to Homo sapiens gene names (unchecked): GSDMD, NLRP3, IFNG, TNF, GSDMB, GZMA, HMGB1, GSDMC, CASP8, GSDME, CASP3, GSDMA, GZMB

Caption: Molecular mechanism of gasdermins-mediated pyroptosis. In classical pathway, PAMPs and DAMPs are recognized by various stimuli and then activate conformational change of the NLRP3 inflammasome, and NLRP3 recruits ASC and binds to pro-caspase-1 to form NLRP3- ASC-pro-caspase-1 protein complex, which then cleaves pro-caspase-1 into caspase-1. Activated caspase-1 destroys the intramolecular auto-inhibitory structure of GSDMD by cleaving GSDMD, which promotes GSDMD-NT generation and induces pyroptosis. Caspase-1 can also recognize and catalyze pro-IL-1β, pro-IL-18, leading to maturation of IL-1β, IL-18. In the noncanonical pathway, caspase-4/5/11 are recognized by LPS from Gram-negative bacteria in the cytoplasm, which then lead to pyroptosis by cleaving GSDMD. Inhibiting TAK1 can stimulate the activation of caspase-8, which cleaves GSDMD and causes pyroptosis. An elastase and cathepsin G can also cleave GSDMD and activates pyroptosis. ESCRT-III complex repairs the membrane by removing the GSDMD pore through exocytosis. Caspase-3, caspase-7 and enterovirus 71 3C cleave the GSDMD and generate a nonfunctional N-terminus. Under the action of chemotherapy, radiation and GzmB, caspase-3 was activated and cleaves GSDME to liberate the cytotoxic N-GSDME, inducing pyroptosis. 2-BP can reverse caspase-3/GSDME-mediated pyroptosis. In addition, GSDMB is cleaved by GzmA, while under hypoxia conditions, GSDMC is cleaved by TNFα-activated-caspase-8 and transcriptionally upregulated through pSTAT3 interaction with PD-L1. SpeB directly activates GSDMA and induce pyroptosis. Abbreviations: DAMPs, danger-associated molecular patterns; PAMPs, pathogen associated molecular patterns; ASC, apoptosis-associated speck-like protein contain a CARD; LPS, lipopolysaccharides; NLRP3, NLR family pyrin domain-containing 3; TAK1, transforming growth factor beta-activated kinase 1; LDH, lactate dehydrogenase; HMGB1, high-mobility group box 1; IL, interleukin; TAK1, transforming growth factor beta-activated kinase 1. ESCRT, endosomal sorting complex required for transport; GzmA/B, granzyme A/B; 2-BP, 2-bromopalmitate; SpeB, streptococcal pyrogenic exotoxin B; pSTAT3, phospho-signal transducer and activator of transcription 3; PD-L1, programmed death-ligand 1.
